Pyridoxal 5'-phosphate salvage in Shewanella sp. (strain MR-7)

Class: Cofactor metabolism

Sub-pathway: pyridoxal 5'-phosphate from pyridoxamine 5'-phosphate
Step 1 of 1: Pyridoxine/pyridoxamine 5'-phosphate oxidase, gene pdxH (Shewmr7_1634), UniProt Q0HW76, EC 1.4.3.5
  pyridoxamine 5'-phosphate + O2 + H2O = pyridoxal 5'-phosphate + H2O2 + NH4(+) [RHEA:15817]
  pyridoxine 5'-phosphate + O2 = pyridoxal 5'-phosphate + H2O2 [RHEA:15149]
  Cofactors: FMN
  Function: Catalyzes the oxidation of either pyridoxine 5'-phosphate (PNP) or pyridoxamine 5'-phosphate (PMP) into pyridoxal 5'-phosphate (PLP).
  Evidence for the pathway: by sequence model

Sub-pathway: pyridoxal 5'-phosphate from pyridoxine 5'-phosphate
Step 1 of 1: Pyridoxine/pyridoxamine 5'-phosphate oxidase, gene pdxH (Shewmr7_1634), UniProt Q0HW76, EC 1.4.3.5
  pyridoxamine 5'-phosphate + O2 + H2O = pyridoxal 5'-phosphate + H2O2 + NH4(+) [RHEA:15817]
  pyridoxine 5'-phosphate + O2 = pyridoxal 5'-phosphate + H2O2 [RHEA:15149]
  Cofactors: FMN
  Evidence for the pathway: by sequence model
